AEP2 (SGD:S000004895)
GO-CAM causal activity model. Organism: Saccharomyces cerevisiae S288C.

Annotated activities:
- AEP2 acts in mitochondrial translational initiation [genetic interaction: PMID 10101162]
- AEP2 has no recorded molecular function [no data found: GO_REF:0000015]
Other statements:
- AEP2 (located in mitochondrion) [direct assay: PMID 7635208]